L-arginine degradation via ADI pathway in Listeria innocua serovar 6a (strain ATCC BAA-680 / CLIP 11262)

Class: Amino-acid degradation

Sub-pathway: carbamoyl phosphate from L-arginine
Step 1 of 2: Arginine deiminase, gene arcA (lin0036), UniProt Q92FR7, EC 3.5.3.6
  L-arginine + H2O = L-citrulline + NH4(+) [RHEA:19597]
  Location: Cytoplasm
  Evidence for the pathway: by sequence model
